Curated chemical-gene interactions, Comparative Toxicogenomics Database
Organism: Mus musculus

The compound results in increased phosphorylation of protein:
- Oprm1 (PMID 21957251)

Compound: etonitazene (MeSH C084835)
